Organism: Listeria monocytogenes serotype 4b (strain CLIP80459)

Sub-pathway: L-histidine from 5-phospho-alpha-D-ribose 1-diphosphate
Step 1 of 9: ATP phosphoribosyltransferase, gene hisG (Lm4b_00594), UniProt C1L0J7, EC 2.4.2.17
  1-(5-phospho-beta-D-ribosyl)-ATP + diphosphate = 5-phospho-alpha-D-ribose 1-diphosphate + ATP [RHEA:18473]
  Location: Cytoplasm
  Function: Catalyzes the condensation of ATP and 5-phosphoribose 1-diphosphate to form N'-(5'-phosphoribosyl)-ATP (PR-ATP). Has a crucial role in the pathway because the rate of histidine biosynthesis seems to be controlled primarily by regulation of HisG enzymatic activity.
  Evidence for the pathway: by sequence model
Step 1 of 9: ATP phosphoribosyltransferase regulatory subunit, gene hisZ (Lm4b_00595), UniProt C1L0J8
  Location: Cytoplasm
  Function: Required for the first step of histidine biosynthesis. May allow the feedback regulation of ATP phosphoribosyltransferase activity by histidine.
  Evidence for the pathway: by sequence model
Step 2 of 9: Phosphoribosyl-ATP pyrophosphatase, gene hisE (Lm4b_00587), UniProt C1L0J0, EC 3.6.1.31
  1-(5-phospho-beta-D-ribosyl)-ATP + H2O = 1-(5-phospho-beta-D-ribosyl)-5'-AMP + diphosphate + H(+) [RHEA:22828]
  Location: Cytoplasm
  Evidence for the pathway: by sequence model
Step 3 of 9: Phosphoribosyl-AMP cyclohydrolase, gene hisI (Lm4b_00588), UniProt C1L0J1, EC 3.5.4.19
  1-(5-phospho-beta-D-ribosyl)-5'-AMP + H2O = 1-(5-phospho-beta-D-ribosyl)-5-[(5-phospho-beta-D-ribosylamino)methylideneamino]imidazole-4-carboxamide [RHEA:20049]
  Cofactors: Mg(2+), Zn(2+)
  Location: Cytoplasm
  Function: Catalyzes the hydrolysis of the adenine ring of phosphoribosyl-AMP.
  Evidence for the pathway: by sequence model
Step 4 of 9: 1-(5-phosphoribosyl)-5-[(5-phosphoribosylamino)methylideneamino] imidazole-4-carboxamide isomerase, gene hisA (Lm4b_00590), UniProt C1L0J3, EC 5.3.1.16
  1-(5-phospho-beta-D-ribosyl)-5-[(5-phospho-beta-D-ribosylamino)methylideneamino]imidazole-4-carboxamide = 5-[(5-phospho-1-deoxy-D-ribulos-1-ylimino)methylamino]-1-(5-phospho-beta-D-ribosyl)imidazole-4-carboxamide [RHEA:15469]
  Location: Cytoplasm
  Evidence for the pathway: by sequence model
Step 5 of 9: Imidazole glycerol phosphate synthase subunit HisF, gene hisF (Lm4b_00589), UniProt C1L0J2, EC 4.3.2.10
  5-[(5-phospho-1-deoxy-D-ribulos-1-ylimino)methylamino]-1-(5-phospho-beta-D-ribosyl)imidazole-4-carboxamide + L-glutamine = D-erythro-1-(imidazol-4-yl)glycerol 3-phosphate + 5-amino-1-(5-phospho-beta-D-ribosyl)imidazole-4-carboxamide + L-glutamate + H(+) [RHEA:24793]
  Location: Cytoplasm
  Evidence for the pathway: by sequence model
Step 5 of 9: Imidazole glycerol phosphate synthase subunit HisH, gene hisH (Lm4b_00591), UniProt C1L0J4, EC 4.3.2.10, 3.5.1.2
  5-[(5-phospho-1-deoxy-D-ribulos-1-ylimino)methylamino]-1-(5-phospho-beta-D-ribosyl)imidazole-4-carboxamide + L-glutamine = D-erythro-1-(imidazol-4-yl)glycerol 3-phosphate + 5-amino-1-(5-phospho-beta-D-ribosyl)imidazole-4-carboxamide + L-glutamate + H(+) [RHEA:24793]
  L-glutamine + H2O = L-glutamate + NH4(+) [RHEA:15889]
  Location: Cytoplasm
  Evidence for the pathway: by sequence model
Step 6 of 9: Imidazoleglycerol-phosphate dehydratase, gene hisB (Lm4b_00592), UniProt C1L0J5, EC 4.2.1.19
  D-erythro-1-(imidazol-4-yl)glycerol 3-phosphate = 3-(imidazol-4-yl)-2-oxopropyl phosphate + H2O [RHEA:11040]
  Location: Cytoplasm
  Evidence for the pathway: by sequence model
Step 7 of 9: Histidinol-phosphate aminotransferase, gene hisC (Lm4b_01942), UniProt C1KWM5, EC 2.6.1.9
  L-histidinol phosphate + 2-oxoglutarate = 3-(imidazol-4-yl)-2-oxopropyl phosphate + L-glutamate [RHEA:23744]
  Cofactors: pyridoxal 5'-phosphate
  Evidence for the pathway: by sequence model

Pathway: L-histidine biosynthesis (amino-acid biosynthesis) in Listeria monocytogenes serotype 4b (strain CLIP80459).
